Caption: A model for TRR-NFκB function in cell competition, incorporating data from both competitive contexts. See text for full description.We propose that in both Minute- and Myc-induced competitive contexts, loser cells are eliminated through a signaling pathway mediated by Spz,TRRs, and NFκB function. Context-and/or genetic-dependent interactions that cause Rel activation trigger expression of Hid, whereas those activating Dif and Dorsal trigger expression of Rpr. Apoptosis is the ultimate fate of both loser populations. Red denotes genes required for Myc-induced competition, blue indicates those required for competition in M/+ mosaics, and orange denotes shared requirements.
Paper: An ancient defense system eliminates unfit cells from developing tissues during cell competition. S. N. Meyer, et al. Science. ;346(6214):1258236-1258236. PMC5095928, F5
Pathway figure: An ancient defense system eliminates unfit cells from developing tissues during cell competition
